RGS18
Type: protein
Organism: Homo sapiens
Identifier: Q9NS28
Protein name: Regulator of G protein signaling 18

Curated causal relations that act on it:
PRKACA (cAMP-dependent protein kinase catalytic subunit alpha) up-regulates the activity of RGS18 by phosphorylation at Ser216 (PTNLRRRsRSFTCNE).
  Evidence (PMID 24244663; Homo sapiens, blood platelet; done): Cyclic AMP- and cyclic GMP-dependent kinases (PKA, PKG) inhibit the interaction of RGS18 and 14-3-3 by phosphorylating S216.

PRKG1 (cGMP-dependent protein kinase 1) up-regulates the activity of RGS18 by phosphorylation at Ser216 (PTNLRRRsRSFTCNE).
  Evidence (PMID 24244663; Homo sapiens, blood platelet; done): Cyclic AMP- and cyclic GMP-dependent kinases (PKA, PKG) inhibit the interaction of RGS18 and 14-3-3 by phosphorylating S216. S216 phosphorylation might activate PP1 leading to dephosphorylation of both 14-3-3 binding sites, S49 and S218, and detachment of 14-3-3. Removal of 14-3-3 activates RGS18 to turn off Gq signaling thus contributing to platelet inhibition.

14-3-3 (protein family: YWHAQ, YWHAB, SFN, YWHAG, YWHAE, YWHAZ, YWHAH) down-regulates the activity of RGS18 by binding.
  Evidence (PMID 24244663; Homo sapiens, blood platelet; done): Cyclic AMP- and cyclic GMP-dependent kinases (PKA, PKG) inhibit the interaction of RGS18 and 14-3-3 by phosphorylating S216.